# 2-Polyprenylphenol
KEGG compound C05807
Also called: 2-(all-trans-Polyprenyl)phenol

Properties
  Formula: C11H14O(C5H8)n

Reactions
  2-Polyprenylphenol + CO2 <=> 4-Hydroxy-3-polyprenylbenzoate (R04985, EC 4.1.1.98)
  2-Polyprenylphenol + NADPH + H+ + Oxygen <=> 2-Polyprenyl-6-hydroxyphenol + NADP+ + H2O (R08768, EC 1.14.13.240, 1.14.13.-)
  2-Polyprenylphenol + Prephenate + Acceptor <=> 2-Polyprenyl-6-hydroxyphenol + Phenylpyruvate + CO2 + Reduced acceptor (R13439, EC 1.97.1.15)

Pathways
  Ubiquinone and other terpenoid-quinone biosynthesis (map00130)
  Metabolic pathways (map01100)
  Biosynthesis of secondary metabolites (map01110)
  Biosynthesis of cofactors (map01240)

Modules
  Ubiquinone biosynthesis, prokaryotes, chorismate (+ polyprenyl-PP) => ubiquinol (M00117)
  Ubiquinone biosynthesis, O2-independent, prokaryotes, chorismate (+ polyprenyl-PP) => ubiquinol (M00989)

Classification
  Lipids > PR  Prenol lipids > PR00 Other Prenol lipids

Comment
  Generic compound in reaction hierarchy

Cross-references
  PubChem: 8102
